Type: chemical
Organism: Homo sapiens

Targets:
[this chemical] down-regulates the activity of MET by chemical inhibition. PMID 22037378
[this chemical] down-regulates MET by chemical inhibition. Other

Regulator: PHA-665752
Identifier: CHEBI:90197